The Bile Acid:Na+ Symporter (BASS) Family (TC 2.A.28)
=====================================================

Transporter Classification Database family. Class 2: Electrochemical Potential-driven Transporters; subclass 2.A: Porters (uniporters, symporters, antiporters). Superfamily: BART Superfamily. 29 transport systems.

2.A.28.1.1  Organic acid/(conjugated) bile acid (taurocholate):Na+ symporter. Taurine conjugates > glycine conjugates > unconjugated bile salts. The initial effect on hepatic bile flow of cholestatic agents such as thorazine and estradiol 17beta-glucuronide are on water flow and not bile salt export pump-mediated bile acid transport (Javitt 2020).
Example: Liver bile acid uptake system of Rattus norvegicus [Animals]
Substrates: sodium(1+), bile acid glycine conjugate, glycodeoxycholic acid, bile acid taurine conjugate, taurocholic acid, taurocholic acid, bile acid, organic acid
Protein: Slc10a1 (P26435) - Hepatic sodium/bile acid cotransporter - Rattus norvegicus (Rat) - 9 TMS - Membrane / Multi-pass membrane protein
PMIDs: 1961729, 15489334
Pfam: PF01758

2.A.28.1.2  Liver/ileal bile acid:Na+ symporter, ASBT, ISBT or NTCP2 (SLC10A2) of 348 aas and 7 TMSs (Mareninova et al. 2005) (essential for liver or intestinal bile acid transport and homeostasis (Rao et al., 2008). This BART superfamily protein has been modeled in 3-dimensions using the 3-D structure of bacteriorhodopsin (a TOG superfamily member) (Zhang et al. 2004). TMS4 forms part of the substrate translocation pathway (Khantwal and Swaan, 2008); TMS7 plays a role in substrate binding and translocation (González et al., 2012); TMS1 contributes to substrate translocation and protein stability (da Silva et al., 2011), and TMS2 coordinates Na+ translocation (Sabit et al. 2013). NTCP serves as the Hepatitis B Virus (HBV) receptor, and drugs developed to target NTCP induce autophagy and may provide therapy for HBV (Zhang et al. 2015). Decreased activity leads to luminal bile salt concentrations and either increased eletrolyte secretion or decreased reabsolption (van der Mark et al., 2014). Function and stability depend on N-glycosylation (Muthusamy et al. 2015). Specific inhibitors are known (Slijepcevic and van de Graaf 2017). It has a 7 TMS topology (Banerjee and Swaan 2006). Chronic hepatitis B, C and D viruses (HBV, HCV and HDV) infect the liver and cause cancer. The three viruses are exclusively hepatotropic, and NTCP mediates the transport of bile acids and plays a key role in HBV HCV and HDV entry into hepatocytes. It modulates HCV infection by regulating innate antiviral immune responses in the liver (Eller et al. 2018). The S-acylation status of hASBT regulates its function, metabolic stability, membrane expression, and phosphorylation state (Ayewoh et al. 2020). The GXXXG/A motifs in TMS2 and TMS7 are important for proper folding and sorting of NTCP, and they indirectly affect glycosylation, homodimerization, and bile acid transport, as well as its HBV/HDV receptor function (Palatini et al. 2021). Structural plasticity is a feature of rheostat positions in the human Na+/taurocholate cotransporting polypeptide (NTCP) (Ruggiero et al. 2022). A monoclonal antibody against human NTCP blocks Hepatitis B virus infection (Takemori et al. 2022). NTCP interacts directly with the first 48 amino acid residues of the N-myristoylated N-terminal preS1 domain of the hepatitis viral large protein. 3-d structural analyses suggest that members of the SLC10 family share a common mechanism of bile acid transport, but the NTCP structure displays an additional pocket formed by residues that are known to interact with preS1 (Park et al. 2022). Genetic variants of NTCP gene influence hepatitis B vaccine failure (Chen et al. 2022). Enhanced oral absorption and liver distribution of polymeric nanoparticles can be achieved through traveling the enterohepatic circulation pathways of bile acids using ASBT (Wang et al. 2022).
Example: NTCP of Homo sapiens [Animals]
Substrates: bile acid, bile acid conjugate
Protein: SLC10A2 (Q12908) - Ileal sodium/bile acid cotransporter - Homo sapiens (Human) - 9 TMS - Membrane / Multi-pass membrane protein
OMIM: 601295
PMIDs: 7592981, 9109432, 12364586, 15057823, 15489334, 15350125, 11742882, 11589382
Pfam: PF01758

2.A.28.1.3  The organic anion:Na+ symporter, SOAT (transports estrone-3-sulfate (Km= 31 μM) and dehydropiandrosterone sulfate (Km = 30 μM) but not taurocholate, estradiol-17β-glucuronide or ouabain) (Geyer et al., 2004)
Example: SOAT of Rattus norvegicus (Q70EX6) [Animals]
Substrates: sodium(1+), organic anion, estrone 3-sulfate, dehydroepiandrosterone sulfate
Protein: Slc10a6 (Q70EX6) - Sodium-dependent organic anion transporter - Rattus norvegicus (Rat) - 9 TMS - Membrane / Multi-pass membrane protein
PMIDs: 15020217
Pfam: PF01758

2.A.28.1.4  The organic anion:Na+ symporter, SOAT (probable paralogue of 2.A.28.1.3); a 7 TMS protein with the N-terminus out and the C-terminus in. Transports dehydroepiandrosterone sulfate, estrone-3-sulfate, and pregnenolone sulfate with Km values of 30, 12 and 11 μM, respectively. Sulfoconjugated taurolithocholate is also a substrate. Cholate, taurocholate and chenodeoxycholate are not substrates. (Geyer et al., 2007). It is expressed in the CNS (Sreedharan et al. 2011).
Example: SLC10A6 of Homo sapiens [Animals]
Substrates: sodium(1+), organic anion, estrone 3-sulfate, dehydroepiandrosterone sulfate, pregnenolone sulfate
Protein: SLC10A6 (Q3KNW5) - Sodium-dependent organic anion transporter - Homo sapiens (Human) - 9 TMS - Membrane / Multi-pass membrane protein
PMIDs: 17491011, 15489334
Pfam: PF01758

2.A.28.1.5  solute carrier family 10 (sodium/bile acid cotransporter family), member 3
Example: SLC10-3 of Bos taurus (Q0V8N6) [Animals]
Substrates: sodium(1+), bile acid
Protein: SLC10A3 (Q0V8N6) - P3 protein - Bos taurus (Bovine) - 9 TMS - Membrane / Multi-pass membrane protein
PMIDs: 16305752
Pfam: PF01758

2.A.28.1.6  solute carrier family 10 (sodium/bile acid cotransporter family), member 5
Example: SLC10A5 of Homo sapiens [Animals]
Substrates: sodium(1+), bile acid
Protein: SLC10A5 (Q5PT55) - Sodium/bile acid cotransporter 5 - Homo sapiens (Human) - 9 TMS - Membrane / Multi-pass membrane protein
PMIDs: 14702039, 15489334
Pfam: PF01758

2.A.28.1.7  Solute carrier family 10 (sodium/bile acid cotransporter family), member 4. The rat orthologue is found in cholinergic neurons of the brain together with the vesicular acetyl choline transporter, VAChT (TC# 2.A.1.2.28), and the high affinity choline transporter, CHT1 (TC#s 2.A.21.8.1 & 2) (Geyer et al. 2008). It is a protease-activated bile acid transporter (Abe et al. 2013). It has also been reported to be a vesicular monoaminergic and cholinergic associated transporter that is important for dopamine homeostasis and neuromodulation in vivo, and it may play a role in neurotransmitter release at the neuromuscular junction (Larhammar et al. 2015; Patra et al. 2015). It's loss in mice results in cognitive impairment (Melief et al. 2016).
Example: SLC10A4 of Homo sapiens [Animals]
Substrates: sodium(1+), bile acid
Protein: SLC10A4 (Q96EP9) - Putative sodium/bile acid cotransporter 4 - Homo sapiens (Human) - 8 TMS - Membrane / Multi-pass membrane protein
PMIDs: 15489334
Pfam: PF01758

2.A.28.1.8  P3 protein (Solute carrier family 10 member 3)
Example: SLC10A3 of Homo sapiens [Animals]
Protein: SLC10A3 (P09131) - P3 protein - Homo sapiens (Human) - 10 TMS - Membrane / Multi-pass membrane protein
PMIDs: 3186440, 8733135, 15772651, 15489334
Pfam: PF01758

2.A.28.1.9  Sodium/bile acid cotransporter (Cell growth-inhibiting gene 29 protein; Na+/bile acid cotransporter; Na+/taurocholate transport protein; NTCP; Solute carrier family 10 member 1). Transports steroids and xenobiotics, including HMG-CoA reductase inhibiitors (statins). This protein is the hepatitis B and D virus receptor (Yan et al. 2012). Specific inhibitors are known and include cyclosporin A (Wu et al. 2020, Slijepcevic and van de Graaf 2017). hNTCP-membrane vesicles effectively prevent viral infection, spreading, and replication in a human-liver-chimeric mouse model of HBV infection (Liu et al. 2018). The dye, indocyaine green (ICG), is a substrate, and NTCP and ICG form a reporter system with applications in cancer biology, robust drug-drug interactions, and drug screening in HBV/HDV infections (Wu et al. 2020). Structural plasticity is a feature of rheostat positions in the Human Na+/taurocholate cotransporting polypeptide (NTCP) (Ruggiero et al. 2022).
Example: SLC10A1 of Homo sapiens [Animals]
Substrates: indocyanine green, taurocholic acid, simvastatin, bile acid, bile acid conjugate, steroid, xenobiotic
Protein: SLC10A1 (Q14973) - Hepatic sodium/bile acid cotransporter - Homo sapiens (Human) - 9 TMS - Membrane / Multi-pass membrane protein
PMIDs: 8132774, 15489334
Pfam: PF01758

2.A.28.1.10  BASS family homologue
Example: BASS family homologue of Myxococcus xanthus [Proteobacteria]
Substrates: sodium(1+), bile acid
Protein: Q1CXF7 - Sodium bile acid symporter family - Myxococcus xanthus (strain DK 1622) - 8 TMS

2.A.28.1.11  Apical sodium-dependent bile acid transporter, SBAT of 546 aas and 9 - 12 TMSs. It is essential for survival of a carcinogenic liver fluke Clonorchis sinensis in the bile (Dai et al. 2020).
Example: SBAT of Clonorchis sinensis
Substrates: sodium(1+), bile acid
Protein: ARO50445.1 - apical sodium-dependent bile acid transporter - Clonorchis sinensis - 9 TMS

2.A.28.2.1  The chloroplastic glucosinolate uptake porter, BAT5 (Gigolashvili et al., 2009) [glucosinolates are thioglucosides of amino acid derivatives. These bitter natural pesticides are present in most plants of the order Brassicales among others].
Example: BAT5 of Arabidopsis thaliana (Q3EA49) [Plants]
Substrates: glucosinolate
Protein: Q3EA49 - Putative uncharacterized protein At4g12030.2 - Arabidopsis thaliana (Mouse-ear cress) - 10 TMS - Endoplasmic reticulum membrane / Multi-pass membrane protein
PMIDs: 10617198
Pfam: PF01758

2.A.28.2.2  Chloroplast envelope membrane pyruvate:Na+ symporter, called Bile acid:sodium symporter, protein 2, BASS2 (widely distributed in all land plants tested) (Furumoto et al., 2011).
Example: BASS2 of Flaveria trinervia (E0D3H5) [Plants]
Substrates: pyruvate
Protein: E0D3H5 - Sodium-dependent pyruvate transporter - Flaveria trinervia (Clustered yellowtops) - 9 TMS
Pfam: PF01758

2.A.28.2.3  Chloroplast envelope membrane pyruvate:Na+ symporter, BASS2. (Orthologous to 2.A.28.2.2) (Furumoto et al., 2011; Furumoto 2016). The wheat ortholog functions in salt tolerance (Zhao et al. 2016).
Example: BASS2 pf Arabidopsis thaliana (Q1EBV7) [Plants]
Substrates: pyruvate
Protein: BASS2 (Q1EBV7) - Sodium/pyruvate cotransporter BASS2, chloroplastic - Arabidopsis thaliana (Mouse-ear cress) - 8 TMS
PMIDs: 10617197
Pfam: PF01758

2.A.28.2.4  Na+:bile acid symporter (AstB). The 3-d structure is available (3ZUX).
Example: AstB of Neisseria meningitidis (Q9K0A9) [Bacteria]
Substrates: sodium(1+), bile acid
Protein: Q9K0A9 - Transporter - Neisseria meningitidis serogroup B - 10 TMS
Structures: 3ZUX, 3ZUY
PMIDs: 10710307, 21976025
Pfam: PF01758

2.A.28.2.5  Putative Na+ symporter
Example: YqcL of Paenibacillus sp. JDR-2 (C6CWW0) [Bacteria]
Substrates: sodium(1+)
Protein: C6CWW0 - Bile acid:sodium symporter - Paenibacillus sp. (strain JDR-2) - 8 TMS
Pfam: PF01758

2.A.28.2.6  Probable macrolide resistance porter (very similar to the orthologue in B. brevis) (Margolles et al. 2005).
Example: Macrolide resistance protein of Bifidobacterium longum [Actinobacteria]
Substrates: macrolide
Protein: B7GU58 - Bile acid:sodium symporter - Bifidobacterium longum subsp. infantis (strain ATCC 15697 / DSM 20088 / JCM 1222 / NCTC 11817 / S12) - 9 TMS

2.A.28.2.7  Putative Na+ symporter (10 TMSs)
Example: Putative Na+ symporter of Halomicrobium mukohataei (C7NY93) [Archaea]
Substrates: sodium(1+)
Protein: C7NY93 - Bile acid:sodium symporter - Halomicrobium mukohataei (strain ATCC 700874 / DSM 12286 / JCM 9738 / NCIMB 13541) - 10 TMS
Pfam: PF01758

2.A.28.2.8  Putative integral membrane protein
Example: Putative integral membrane protein of Streptomyces coelicolor [Actinobacteria]
Protein: O86662 - Putative integral membrane protein - Streptomyces coelicolor (strain ATCC BAA-471 / A3(2) / M145) - 9 TMS

2.A.28.2.9  Sodium bile acid symporter family protein, ASBT, of 307 aas and 10 TMSs. The 3-d structure has been solved (4N7W and 4N7X) (Zhou et al. 2014). This structure has been used to model the yeast Acr3 protein (TC# 2.A.59.1.1) which is in a distinct family of the BART superfamily (Wawrzycka et al. 2016).
Example: ASBT of Yersinia frederiksenii
Substrates: sodium(1+), bile acid
Protein: C4ST46 - Sodium Bile acid symporter family protein - Yersinia frederiksenii ATCC 33641 - 8 TMS

2.A.28.2.12  
Substrates: sodium(1+), bile acid
Protein: ADZ09754.1

2.A.28.3.1  Solute carrier family 10, member 7 protein (358 aas; 10 established TMSs with the N- and C-termini in the cytoplasm (Godoy et al. 2007)) (Zou et al., 2005). Present in the plasma membrane. Slc10a7 KO mice exhibit moderate skeletal dysplasia (osteochondrodyplasia), characterized by markedly shortened and mildly bowed limbs (Brommage et al. 2014). SLC10A7 plays roles in glycosaminoglycan synthesis and skeletal development, and mutants in its gene can cause skeletal dysplasia in mice and humans (Dubail et al. 2018). It plays a role in bone mineralization and transport of glycoproteins to the extracellular matrix (Ashikov et al. 2018). However it has been reported to not show transport activity towards bile acids and steroid sulfates (including taurocholate, cholate, chenodeoxycholate, estrone-3-sulfate, dehydroepiandrosterone sulfate (DHEAS) and pregnenolone sulfate) (Godoy et al. 2007).
Example: SLC10A7 of Homo sapiens [Animals]
Protein: SLC10A7 (Q0GE19) - Sodium/bile acid cotransporter 7 - Homo sapiens (Human) - 10 TMS - Membrane / Multi-pass membrane protein
OMIM: 611459
PMIDs: 15932064, 17974005, 15489334, 11230166, 14702039
Pfam: PF01758, PF13593

2.A.28.3.2  Putative Na+-dependent transporter
Example: Putative transporter of Arabidopsis thaliana (Q9LYM5) [Plants]
Substrates: sodium(1+)
Protein: BASS4 (Q9LYM5) - Probable sodium/metabolite cotransporter BASS4, chloroplastic - Arabidopsis thaliana (Mouse-ear cress) - 6 TMS - Cytoplasm
PMIDs: 11130713

2.A.28.3.3  Putative Na+-dependent transporter
Example: Putative transporter of Paracoccus denitrificans [Bacteria]
Substrates: sodium(1+)
Protein: A1BA99 - Bile acid:sodium symporter - Paracoccus denitrificans (strain Pd 1222) - 10 TMS

2.A.28.3.4  Putative Na+-dependent transporter, YfeH (332 aas; 7-10 TMSs)
Example: YfeH of E. coli (P39836) [Bacteria]
Substrates: sodium(1+)
Protein: yfeH (P39836) - Putative symporter YfeH - Escherichia coli (strain K12) - 10 TMS - Cell membrane / Multi-pass membrane protein
PMIDs: 9205837, 9278503, 16738553, 7984428

2.A.28.3.5  Putative Na+-dependent transporter (322 aas; 8-10 TMSs)
Example: Transporter of Lentisphaera araneosa (A6DUG7) [Bacteria]
Substrates: sodium(1+)
Protein: A6DUG7 - Putative uncharacterized protein - Lentisphaera araneosa HTCC2155 - 10 TMS - Vacuole membrane / Multi-pass membrane protein
Pfam: PF01758

2.A.28.3.6  Fusion Protein of 928aas: N-terminal Cysteine proteinase/Cathepsin F (residues 1-578/Peptidase CIA family) C-terminal BART sugar family domain (579-928).
Example: Protease/transporter fusion protein of Ostreococcus tauri (Q01E11) [Plants]
Protein: Q01E11 - Cysteine proteinase Cathepsin F (ISS) - Ostreococcus tauri - 12 TMS
PMIDs: 16868079
Pfam: PF00112

2.A.28.3.7  RCh1p transporter (SLC10 family). Regulates cytosolic Ca2+ homeostasis (Jiang et al., 2012). Rch1p is part of the low-affinity calcium uptake system (LACS) system and does not functionally interact with Cch1p (Alber et al. 2013).
Example: RCh1p of Candida albicans (Q59UQ7) [Yeast]
Substrates: calcium(2+)
Protein: RCH1 (Q59UQ7) - Solute carrier RCH1 - Candida albicans (strain SC5314 / ATCC MYA-2876) (Yeast) - 10 TMS

2.A.28.4.1  Uncharacterized protein of 360 aas with an N-terminal hydrophobic domain of 4 - 5 TMSs homologous to members of this family. The C-terminal hydrophilic domain may be related to TC# 1.C.96, and 1.C.96 may be related to 1.C.5 in the aerolysin superfamily.
Example: UP of Crassostrea gigas (Pacific oyster) (Crassostrea angulata)
Protein: K1QP09 - Uncharacterized protein - Crassostrea gigas (Pacific oyster) - 4 TMS